Hexachlorophene
Homo sapiens, Comparative Toxicogenomics Database, MeSH D006582

Hexachlorophene results in decreased expression of protein:
- CCND1, MYC (PMID 16735606)
- TARDBP (PMID 25987361)

Hexachlorophene results in decreased activity of protein:
- ACHE (PMID 33844597)
- HSD3B1 (PMID 36965607)

Hexachlorophene results in increased expression of mRNA:
- DDIT3 (PMID 32870474)
- SIAH1 (PMID 16735606)

Hexachlorophene results in decreased expression of mRNA:
- CCND1 (PMID 16735606)

Hexachlorophene results in increased degradation of protein:
- CTNNB1 (PMID 16735606)

Hexachlorophene binds to protein:
- ESR1 (PMID 15081572)

Hexachlorophene affects the expression of mRNA:
- PDK4 (PMID 32870474)

Hexachlorophene affects the activity of protein:
- TP53 (PMID 35435491)

Interactions in context:
- Hexachlorophene inhibits the reaction [Lithium Chloride results in increased expression of CTNNB1 protein] (PMID 16735606)
- Hexachlorophene inhibits the reaction [WNT3A protein results in increased expression of CTNNB1 protein] (PMID 16735606)
- SIAH1 protein promotes the reaction [Hexachlorophene results in increased degradation of CTNNB1 protein] (PMID 16735606)
- Hexachlorophene inhibits the reaction [Estradiol binds to ESR1 protein] (PMID 15081572)
- Hexachlorophene inhibits the reaction [GSTA3 protein results in increased metabolism of 1-chloro-2,4-dinitrobenzene-glutathione conjugate] (PMID 23769903)
- Hexachlorophene inhibits the reaction [GSTP1 protein results in increased metabolism of 1-chloro-2,4-dinitrobenzene-glutathione conjugate] (PMID 23769903)
- Hexachlorophene inhibits the reaction [[4-(5-benzo(1,3)dioxol-5-yl-4-pyridin-2-yl-1H-imidazol-2-yl)benzamide co-treated with LDN 193189] results in increased expression of MAP2 mRNA] (PMID 32949729)
- Hexachlorophene inhibits the reaction [[4-(5-benzo(1,3)dioxol-5-yl-4-pyridin-2-yl-1H-imidazol-2-yl)benzamide co-treated with LDN 193189] results in decreased expression of NANOG mRNA] (PMID 32949729)
- Hexachlorophene inhibits the reaction [[4-(5-benzo(1,3)dioxol-5-yl-4-pyridin-2-yl-1H-imidazol-2-yl)benzamide co-treated with LDN 193189] results in increased expression of OTX2 mRNA] (PMID 32949729)
- Hexachlorophene inhibits the reaction [[4-(5-benzo(1,3)dioxol-5-yl-4-pyridin-2-yl-1H-imidazol-2-yl)benzamide co-treated with LDN 193189] results in increased expression of PAX6 mRNA] (PMID 32949729)
- Hexachlorophene inhibits the reaction [[4-(5-benzo(1,3)dioxol-5-yl-4-pyridin-2-yl-1H-imidazol-2-yl)benzamide co-treated with LDN 193189] results in decreased expression of POU5F1 mRNA] (PMID 32949729)

Effects on cell and tissue processes:
- Hexachlorophene metabolite affects ATP biosynthetic process, in HCT116 Cells (PMID 35435491)
- Hexachlorophene affects ATP metabolic process, in Hep G2 Cells (PMID 32949729)
- Hexachlorophene affects ATP metabolic process, in Induced Pluripotent Stem Cells (PMID 32949729)
- Hexachlorophene affects ATP metabolic process, in Neural Stem Cells (PMID 32949729)
- [Hexachlorophene affects ATP metabolic process] which results in decreased abundance of Adenosine Triphosphate, in Hep G2 Cells (PMID 32949729)
- [Hexachlorophene affects ATP metabolic process] which results in decreased abundance of Adenosine Triphosphate, in Induced Pluripotent Stem Cells (PMID 32949729)
- [Hexachlorophene affects ATP metabolic process] which results in decreased abundance of Adenosine Triphosphate, in Neural Stem Cells (PMID 32949729)
- Hexachlorophene results in decreased cellular metabolic process, in Human Umbilical Vein Endothelial Cells (PMID 32870474)
- Hexachlorophene results in increased negative regulation of cell population proliferation, in Hep G2 Cells (PMID 32949729)
- Hexachlorophene results in increased negative regulation of cell population proliferation, in Induced Pluripotent Stem Cells (PMID 32949729)
- Hexachlorophene results in increased negative regulation of cell population proliferation, in Neural Stem Cells (PMID 32949729)
